Pathway figure: Microbial pathways for vitamin biosynthesis that involve radical SAM enzymes
Paper: Metabolic functions of the human gut microbiota: the role of metalloenzymes. Lauren J. Rajakovich, et al. Nat Prod Rep. 2018 Nov 19;36(4):593-625. PMC7771511, F4
Text mining of the figure suggests these Mus musculus genes: oh, H20, hsh

Caption: Microbial pathways for vitamin biosynthesis that involve radical SAM enzymes. (a) Futalosine biosynthetic pathway for vitamin K (menaquinone) production, highlighting the transformations catalyzed by the radical SAM enzymes, MqnE and MqnC. (b) Biosynthesis of thiamine from the pyrimidine and thiazole precursors, highlighting the reactions catalyzed by radical SAM enzymes, ThiC and ThiH, in each branch of the pathway. (c) Final step of sulfur installation in biotin biosynthesis, catalyzed by the radical SAM enzyme BioB. (d) Proposed mechanism for BioB sulfur insertion using the auxiliary [2Fe–2S] cluster as the sulfur source.
